# succinate-semialdehyde dehydrogenase, mitochondrial
KEGG ortholog K17761
Symbol: SSADH
EC: 1.2.1.24

Reactions catalysed
Succinate semialdehyde + NAD+ + H2O <=> Succinate + NADH + H+ (R00713)

Pathways
Alanine, aspartate and glutamate metabolism (map00250)
Butanoate metabolism (map00650)
Metabolic pathways (map01100)

Modules
GABA (gamma-Aminobutyrate) shunt (M00027)

Functional classification
Enzymes > 1. Oxidoreductases > 1.2  Acting on the aldehyde or oxo group of donors > 1.2.1  With NAD+ or NADP+ as acceptor > 1.2.1.24  succinate-semialdehyde dehydrogenase (NAD+)

Genes in model organisms
Arabidopsis thaliana (thale cress): ALDH5F1
Oryza sativa japonica (Japanese rice): ALDH5F1

Cross-references
GO: 0004777

References
Busch KB and Fromm H. Plant succinic semialdehyde dehydrogenase. Cloning, purification, localization in mitochondria, and regulation by adenine nucleotides. Plant Physiol 121:589-97 (1999) doi:10.1104/pp.121.2.589
